A compound

## Properties
* Formula: C19H17ClN2O4
* Exact mass: 372.0877
* Mol weight: 372.80

## Classification
* Pesticides > Pesticides > Herbicides > Phenoxy herbicides

This compound is Quizalofop-ethyl.
KEGG compound C18530

## Cross-references
* CAS: 76578-14-8
* PubChem: 124489204
* ChEBI: 81807
